MNXR200217: 3-O-beta-D-glucopyranosyl-beta-D-glucuronide phosphorylase

Reaction: a beta-D-glucuronoside (MNXM10548) + alpha-D-glucose 1-phosphate (MNXM1364214) = a 3-O-beta-D-glucosyl-beta-D-glucuronoside (MNXM1562626) + phosphate (MNXM9)
Not balanced or not checked.
EC numbers: 2.4.1.392 (3-O-beta-D-glucopyranosyl-beta-D-glucuronide phosphorylase)

The same reaction in each source database:
- MetaCyc RXN-23704: a 3-O-beta-D-glucosyl-beta-D-glucuronoside + phosphate <=> a beta-D-glucuronide + alpha-D-glucopyranose 1-phosphate
